acetoxycycloheximide
Homo sapiens, Comparative Toxicogenomics Database, MeSH C004434

Interactions in context:
- acetoxycycloheximide inhibits the reaction [TNF protein results in increased expression of and affects the localization of ICAM1 protein] (PMID 21448188)
